Proposed scheme of the antitumor effects of DIFs
Dictyostelium: An Important Source of Structural and Functional Diversity in Drug Discovery. Yuzuru Kubohara, et al. Cells. 2019 Jan;8(1):6. PMC6356392, F4

Proposed scheme of the antitumor effects of DIFs. After the addition of one of the DIFs to tumor cells, the DIF rapidly (within several minutes) disturbs mitochondrial function [,], increases reactive oxygen species (ROS) production [] and intracellular calcium concentration ([Ca2+]i) [,,,] and inhibits the activities of p21-activated kinase 1 (PAK1) [] and calmodulin-dependent cAMP/cGMP phosphodiesterase (PDE1) (resulting in an increase in cAMP levels) []. Over time (from several minutes to hours) the DIF also affects the activities of extracellular signal-regulated kinase (Erk), signal transducer and activator of transcription 3 (STAT3), phosphatidylinositol 3-kinase (PI3K)–Akt, glycogen synthase kinase-3β (GSK-3β) and the Wnt/β-catenin pathway, which suppresses the expression of cyclins D/E (and promotes the degradation of cyclin D1) and the subsequent reduction of phospho-pRB [,,,,,,,]. At appropriate concentrations the DIFs have been found to induce growth arrest in all the tumor cell lines tested to date in vitro and in vivo and at higher concentrations they have induced caspase-independent cell death [,,]. Also, the DIFs induce differentiation of murine and human leukemia (B8 and K562) cells in vitro [,] and promote retinoic acid-induced differentiation of human leukemia HL-60 cells in vitro []. In addition, the DIFs suppress the migration of some cancer cells in vitro and in vivo [,]. Chemical structure–activity relationship analyses have revealed that DIF-3(+1) and Bu-DIF-3 are promising lead compounds for the development of anti-cancer drugs [,,].
